Reaction catalysed:
- malonyl-CoA + H(+) = acetyl-CoA + CO2
Rhea reactions: malonyl-CoA + H(+) = acetyl-CoA + CO2 (RHEA:18781)
Pathways recorded on its proteins:
- Metabolic intermediate biosynthesis; acetyl-CoA biosynthesis; acetyl-CoA from malonyl-CoA (4)

Swiss-Prot proteins (4 in 4 organisms):
- Anser anser anser (Western greylag goose): MLYCD (P12617)
- Homo sapiens (Human): MLYCD (O95822)
- Mus musculus (Mouse): Mlycd (Q99J39)
- Rattus norvegicus (Rat): Mlycd (Q920F5)

This is EC 4.1.1.9, malonyl-CoA decarboxylase.
Other names: malonyl-CoA carboxy-lyase
Class: Lyases (EC 4.-.-.-) > Carbon-carbon lyases (EC 4.1.-.-) > Carboxy-lyases (EC 4.1.1.-)
Comments:
- Specific for malonyl-CoA.
- The enzyme from Pseudomonas ovalis also catalyzes the reaction of EC 2.8.3.3.
